Kinetic measurements of one enzymatic reaction
Homo sapiens: angiotensin-converting enzyme 2 (EC 3.4.17.23).
  - forward direction; rate law Michaelis-Menten; recombinant; pH 6.5, 22 °C; Km((7-Methoxycoumarin-4-yl)acetyl-Ala-Pro-Lys-(2,4-dinitrophenyl)) 0.000147 ± 7e-07 M, kcat/Km((7-Methoxycoumarin-4-yl)acetyl-Ala-Pro-Lys-(2,4-dinitrophenyl)) 7.7e+05 M^-1 s^-1, kcat 114 ± 0.7 s^-1, concentration((7-Methoxycoumarin-4-yl)acetyl-Ala-Pro-Lys-(2,4-dinitrophenyl)) 8e-07 to 0.002 M, concentration(unknown compound) 2.5e-11 to 7e-10 M
Also curated for: Homo sapiens EC 3.4.17.23 angiotensin-converting enzyme 2 (PMID 11815627).

Reaction: H2O + (7-Methoxycoumarin-4-yl)acetyl-Ala-Pro-Lys-(2,4-dinitrophenyl) <-> N6-(2,4-Dinitrophenyl)-L-Lys + (7-Methoxycoumarin-4-yl)acetyl-Ala-Pro (SABIO-RK)
MetaNetX Reaction: MNXR131934